EC 1.3.99.27: 1-hydroxycarotenoid 3,4-desaturase

Reaction catalysed:
- rhodopin + A = (3E)-3,4-didehydrorhodopin + AH2
Other names: 1-hydroxycarotenoid 3,4-dehydrogenase; carotenoid 3,4-dehydrogenase; hydroxyneurosporene desaturase
Comments:
- The enzymes from Rubrivivax gelatinosus and Rhodobacter sphaeroides prefer the acyclic carotenoids (e.g. 1-hydroxy-1,2-dihydroneurosporene, 1-hydroxy-1,2-dihydrolycopene) as substrates.
- The conversion rate for the 3,4-desaturation of the monocyclic 1'-hydroxy-1',2'-dihydro-gamma-carotene is lower.
- The enzyme from the marine bacterium strain P99-3 shows high activity with the monocyclic carotenoid 1'-hydroxy-1',2'-dihydro-gamma-carotene.
- The enzyme from Rhodobacter sphaeroides utilizes molecular oxygen as the electron acceptor in vitro.
- However, oxygen is unlikely to be the natural electron acceptor under anaerobic conditions.
Class: Oxidoreductases (EC 1.-.-.-) > Acting on the CH-CH group of donors (EC 1.3.-.-) > With other acceptors (EC 1.3.99.-)
Rhea reactions: rhodopin + A = (3E)-3,4-didehydrorhodopin + AH2 (RHEA:30919)
Pathways recorded on its proteins:
- Carotenoid biosynthesis; spheroidene biosynthesis (3)
- Carotenoid biosynthesis (2)

Swiss-Prot proteins (5 in 5 organisms):
- Cereibacter sphaeroides (strain ATCC 17023 / DSM 158 / JCM 6121 / CCUG 31486 / LMG 2827 / NBRC 12203 / NCIMB 8253 / ATH 2.4.1.) (Rhodobacter sphaeroides): crtD (Q01671)
- Flavobacterium sp. (strain P99-3): crtD (Q7WT72)
- Nonlabens dokdonensis (strain DSM 17205 / KCTC 12402 / DSW-6) (Donghaeana dokdonensis): crtD (L7WC64)
- Rhodobacter capsulatus (strain ATCC BAA-309 / NBRC 16581 / SB1003): crtD (P17059)
- Rubrivivax gelatinosus (Rhodocyclus gelatinosus) (Rhodopseudomonas gelatinosa): crtD (Q9JPB5)
